# bacitracin synthase 2
KEGG ortholog K16094
Symbol: bacB

## Pathways
Nonribosomal peptide structures (map01054)

## Functional classification
KEGG Orthology (KO) > Brite Hierarchies > Protein families: metabolism > Polyketide biosynthesis proteins
Polyketide biosynthesis proteins > Nonribosomal peptide synthetase (NRPS) > Linear NRPS > Bacitracin synthetase

## References
Konz D et al. The bacitracin biosynthesis operon of Bacillus licheniformis ATCC 10716: molecular characterization of three multi-modular peptide synthetases. Chem Biol 4:927-37 (1997) PMID:9427658
